The expressed Wnt/B‐catenin pathway in the life-cycle stages
Transcriptome profiling of the dynamic life cycle of the scypohozoan jellyfish Aurelia aurita. Vera Brekhman, et al. BMC Genomics. 2015;16(1):74. PMC4334923, F5

Model of the expressed Wnt/β‐catenin pathway in the life-cycle stages. Shown are Wnt related transcripts expressed specifically in clusters of planula, medusa, early strobila and advanced strobila, together with expression of nonspecific Wnt-related transcript cluster expression. APC, adenomatous polyposis coli; Dvl, Dishevelled; GSK3b- glycogen synthase kinase 3β; LRP, LDL-receptor-related protein. For a detailed list of the Wnt related transcripts see Additional file .
